EC 3.5.1.52: peptide-N(4)-(N-acetyl-beta-glucosaminyl)asparagine amidase

Reaction catalysed:
- Hydrolysis of an N(4)-(acetyl-beta-D-glucosaminyl)asparagine residue in which the glucosamine residue may be further glycosylated, to yield a (substituted) N-acetyl-beta-D-glucosaminylamine and a peptide containing an aspartate residue
Other names: glycopeptidase; glycopeptide N-glycosidase; N-glycanase; N-oligosaccharide glycopeptidase
Comments:
- Does not act on (GlcNAc)-Asn, because it requires the presence of more than two amino-acid residues in the substrate (cf. EC 3.5.1.26).
- Formerly EC 3.2.2.18.
Class: Hydrolases (EC 3.-.-.-) > Acting on carbon-nitrogen bonds, other than peptide bonds (EC 3.5.-.-) > In linear amides (EC 3.5.1.-)
Cofactors recorded on its proteins: Zn(2+) (20)

Swiss-Prot proteins (22 in 22 organisms):
- Arabidopsis thaliana (Mouse-ear cress): PNG1 (Q9FGY9)
- Caenorhabditis briggsae: png-1 (Q5WNE3)
- Caenorhabditis elegans: png-1 (Q9TW67)
- Candida albicans (strain SC5314 / ATCC MYA-2876) (Yeast): PNG1 (Q59Q38)
- Candida glabrata (strain ATCC 2001 / BCRC 20586 / JCM 3761 / NBRC 0622 / NRRL Y-65 / CBS 138) (Yeast) (Nakaseomyces glabratus): PNG1 (Q6FRU8)
- Danio rerio (Zebrafish) (Brachydanio rerio): ngly1 (Q503I8)
- Debaryomyces hansenii (strain ATCC 36239 / CBS 767 / BCRC 21394 / JCM 1990 / NBRC 0083 / IGC 2968) (Yeast) (Torulaspora hansenii): PNG1 (Q6BNI6)
- Drosophila melanogaster (Fruit fly): Pngl (Q7KRR5)
- Drosophila pseudoobscura pseudoobscura (Fruit fly): PNGase (Q28YQ7)
- Elizabethkingia miricola (Chryseobacterium miricola): ngl (P21163)
- Eremothecium gossypii (strain ATCC 10895 / CBS 109.51 / FGSC 9923 / NRRL Y-1056) (Yeast) (Ashbya gossypii): PNG1 (Q75D29)
- Gallus gallus (Chicken): NGLY1 (Q5ZJM3)
- Homo sapiens (Human): NGLY1 (Q96IV0)
- Kluyveromyces lactis (strain ATCC 8585 / CBS 2359 / DSM 70799 / NBRC 1267 / NRRL Y-1140 / WM37) (Yeast) (Candida sphaerica): PNG1 (Q6CLZ6)
- Macaca fascicularis (Crab-eating macaque) (Cynomolgus monkey): NGLY1 (Q4R6F3)
- Mus musculus (Mouse): Ngly1 (Q9JI78)
- Oryza sativa subsp. japonica (Rice): PNG1 (Q7F0R1)
- Prunus dulcis (Almond) (Amygdalus dulcis): P81898
- Rattus norvegicus (Rat): Ngly1 (Q5XI55)
- Saccharomyces cerevisiae (strain ATCC 204508 / S288c) (Baker's yeast): PNG1 (Q02890)
- Schizosaccharomyces pombe (strain 972 / ATCC 24843) (Fission yeast): png1 (O74739)
- Yarrowia lipolytica (strain CLIB 122 / E 150) (Yeast) (Candida lipolytica): PNG1 (Q6CAX5)
